Curated chemical-gene interactions, Comparative Toxicogenomics Database
Organism: Cavia

The compound results in decreased expression of mRNA:
- ADRB2 (PMID 20840543)

The compound results in decreased expression of protein:
- ADRB2 (PMID 20840543)

Interactions in context:
- Rosiglitazone inhibits the reaction [the compound results in decreased expression of ADRB2 protein] (PMID 20840543)

Compound: Albuterol (MeSH D000420)
